Regulon: Csac_2166 regulon
Organism: Thermoanaerobacter tengcongensis MB4
Source: RegPrecise 3
Regulator type: Transcription factor
Size: 4 genes in 1 operons
Method: comparative genomics reconstruction; positions are relative to the first gene's start codon
Biological process: Multidrug resistance; Multidrug efflux
Regulator family: GntR/Others
Regulator locus tag: TTE0438
Regulog: Csac_2166 - Thermoanaerobacterales

Regulated operons:
- THA_1504-Csac_2166-THA_1502-THA_1501. Site: ACTGTTATATTATTATATAACAGT at -49 (score 7.2). Genes: THA_1504 (TTE0439): hypothetical protein; Csac_2166 (TTE0438): Transcriptional regulator, GntR family; THA_1502 (TTE0437): ABC transporter, permease protein; THA_1501 (TTE0436): ABC transporter, ATP-binding protein.
